Tremulacin
KEGG compound C09973

[Properties]
  Formula: C27H28O11
  Exact mass: 528.1632
  Mol weight: 528.50

[Classification]
  Glycosides > O-glycosides > Phenolic glycosides

[Cross-references]
  CAS: 29836-40-6
  PubChem: 12159
  ChEBI: 9657
  KNApSAcK: C00003019
  NIKKAJI: J246.653H
